Regulated entity: RNF44
Type: protein
Organism: Homo sapiens
Identifier: Q7L0R7
Protein name: RING finger protein 44

Curated causal relations that act on it:
1. Ub:E2 (complex: E2 conjugating enzyme, Ubiquitin) up-regulates the activity of RNF44 by ubiquitination.
  Evidence (PMID 34199813; Homo sapiens): The ubiquitination process is mediated sequentially by three classes of enzymes consisting of a Ub-activating enzyme E1, a Ub-conjugating enzyme E2, and a Ub ligase E3. Ub is first activated by E1 in an adenosine 5′-triphosphate (ATP)-dependent manner t